Relations of Homo sapiens ATP6V1E2 in Comparative Toxicogenomics Database, through Pathway Commons
Gene-to-gene relations here were derived automatically, often by joining two papers through a shared chemical. They need not mean that one gene acts on the other.

ATP6V1E2 is affected by 2-methylcholine [PMID 21179406]; 5-aza-2'-deoxycytidine [PMID 23300844]; Arsenic [PMID 25304211]; CGP 52608 [PMID 28238834]; all-trans-retinoic acid [PMID 33167477]; atrazine [PMID 22378314]; benzo[a]pyrene [PMID 27901495]; bisphenol A [PMID 31601247]; cisplatin [PMID 23300844, 27594783]; copper(II) sulfate [PMID 19549813]; cyclosporin A [PMID 20106945]; fulvestrant [PMID 31601247]; iron dichloride [PMID 35984750]; phenobarbital [PMID 19159669]; quercetin [PMID 21632981]; rotenone [PMID 31648047]; sodium arsenite [PMID 29301061]; valproic acid [PMID 25979313, 29154799].
ATP6V1E2 is in a complex with RORA.